MED28 (mediator complex subunit 28)
Signalling relations curated in SPIKE. Organism: Homo sapiens.

- Interacts with: HSD3B1 [PMID 15467741]; USHBP1 (IP) [PMID 16189514, 16713569]; TAF8 (IP) [PMID 15467741]; NCOA1 [PMID 16899217]; FYN (Y2H) [PMID 17145710]; KLHL12 (IP) [PMID 16189514, 16713569]; GRB2 (Y2H) [PMID 15467741, 17145710]; SLK [PMID 16899217]; MAGEA11 (IP) [PMID 16189514]; SRC (Y2H) [PMID 17145710]; LCK (Y2H) [PMID 17145710]; NF2 (Y2H) [PMID 15467741]